MNXR206390: reaction in the MetaNetX namespace

Reaction: (9E)-tetradecenoic acid + 2-(7Z)-tetradecenoyl-sn-glycero-3-phosphoethanolamine zwitterion = 1,2-di-(7Z-tetradecenoyl)-sn-glycero-3-phosphoethanolamine zwitterion + H2O
Mass and charge balanced.
Compounds:
- (9E)-tetradecenoic acid (MNXM1364443; chebi:131381), C14H26O2, charge 0, SMILES CCCC/C=C/CCCCCCCC(=O)O
- 2-(7Z)-tetradecenoyl-sn-glycero-3-phosphoethanolamine zwitterion (MNXM1413260; chebi:234288), C19H38NO7P, charge 0, SMILES CCCCCC/C=C\CCCCCC(=O)O[C@H](CO)COP(=O)([O-])OCC[NH3+]
- 1,2-di-(7Z-tetradecenoyl)-sn-glycero-3-phosphoethanolamine zwitterion (MNXM1413265; chebi:234294), C33H62NO8P, charge 0, SMILES CCCCCC/C=C\CCCCCC(=O)OC[C@H](COP(=O)([O-])OCC[NH3+])OC(=O)CCCCC/C=C\CCCCCC
- H2O (WATER; mnx:WATER), H2O, charge 0, SMILES [H]O[H]

The same reaction in each source database:
- VMH PLIPA1E141: Water + phosphatidylethanolamine (ditetradec-7-enoyl, n-C14:1) => h + tetradecenoate (n-C14:1) + 2-Acyl-sn-glycero-3-phosphoethanolamine (n-C14:1)
